SORL1: pathway-derived functional interactions
Reactome functional interaction network. Organism: Homo sapiens.

- SORL1 is functionally linked, without direction, to [same complex, shared input] APP.